amh (ZFIN:ZDB-GENE-050706-192)
GO-CAM causal activity model. Organism: Danio rerio.

Annotated activities:
- amh acts causally upstream of or within sperm capacitation [PMID 28645700]
- amh acts causally upstream of or within germ cell development [PMID 28893856]
- amh acts causally upstream of or within negative regulation of androgen secretion [PMID 21750047]